Pathway figure: Integrated analysis of antioxidant and glutathione metabolism-related genes expression
Paper: Evaluating the Impact of Arginine-to-Lysine Ratios on Growth Performance, Antioxidant Defense, and Immune Modulation in Juvenile Largemouth Bass (Micropterus salmoides). Yulong Sun, et al. Animals (Basel). 2025 Jul;15(13). PMC12248939, F2
Candidate Homo sapiens genes, from OCR of the figure and alias matching: KEAP1, HMOX1, CAT, SOD1, GSX1, LAP3, PEPB, PEPD, GSS, GGCT, PGD

Caption: Integrated analysis of antioxidant and glutathione metabolism-related genes expression. (A): The interaction network of the Keap1-Nrf2 pathway and antioxidant-related genes represents the changes in the expression levels of key genes and their interactions under different arginine/lysine ratios. The color represents the relative expression value, where red and blue colors indicate up-regulation and down-regulation, respectively. The genes not subject to research are marked in gray. (B): KEGG mapping results of key genes in the glutathione metabolism pathway. The blue or red box illustrated significant downregulation or upregulation of the gene, respectively. White boxes or circles represent components not investigated in this study
